Organism: Corynebacterium glutamicum ATCC 13032
Source: CoryneRegNet 7

Activated targets (5):
- trxB (cg3422): predicted, PMID 16212936
Operon starting at cg3423
  - trxC (cg3423): predicted, PMID 16212936
  - cwlM (cg3424): predicted
- whiB4 (cg0337): predicted, PMID 23608553
- whiB3 (cg0695): predicted, PMID 23608553

Regulon: whiB1 regulon
Regulator gene: cg0878
